Quinpirole
Rattus norvegicus, Comparative Toxicogenomics Database, MeSH D019257

Quinpirole results in increased expression of mRNA:
- Abcb1b (PMID 9111066)
- Slc6a3 (PMID 20875051)
- Trex1 (PMID 20298760)

Quinpirole results in increased expression of protein:
- ABCB1 (PMID 9111066)
- Fos (PMID 8102797)

Quinpirole results in increased activity of promoter:
- Abcb1b (PMID 9111066)

Quinpirole results in decreased expression of mRNA:
- Fos (PMID 9751140)

Quinpirole results in decreased expression of protein:
- Fos (PMID 12122080)

Interactions in context:
- Clozapine inhibits the reaction [Quinpirole results in increased expression of ABCB1 protein] (PMID 9111066)
- Spiperone inhibits the reaction [Quinpirole results in increased expression of ABCB1 protein] (PMID 9111066)
- Clozapine inhibits the reaction [Quinpirole results in increased activity of ABCB1B promoter] (PMID 9111066)
- eticlopride inhibits the reaction [Quinpirole results in increased activity of ABCB1B promoter] (PMID 9111066)
- Spiperone inhibits the reaction [Quinpirole results in increased activity of ABCB1B promoter] (PMID 9111066)
- cypermethrin inhibits the reaction [[Quinpirole binds to and results in increased activity of DRD2 protein] which results in increased uptake of Dopamine] (PMID 10936494)
- decamethrin inhibits the reaction [[Quinpirole binds to and results in increased activity of DRD2 protein] which results in increased uptake of Dopamine] (PMID 10936494)
- DRD2 protein affects the reaction [Quinpirole results in decreased transport of Barium] (PMID 11124974)
- DRD2 protein affects the susceptibility to Quinpirole (PMID 12071432)
- estradiol 3-benzoate inhibits the reaction [[Quinpirole binds to and results in increased activity of DRD2 protein] which results in increased uptake of Dopamine] (PMID 10936494)
- Haloperidol inhibits the reaction [[Quinpirole binds to and results in increased activity of DRD2 protein] which results in increased uptake of Dopamine] (PMID 10936494)
- Mirtazapine inhibits the reaction [Quinpirole binds to DRD2 protein] (PMID 12523492)
- Nifedipine inhibits the reaction [DRD2 protein affects the reaction [Quinpirole results in decreased transport of Barium]] (PMID 11124974)
- Quinpirole binds to and results in increased activity of DRD2 protein (PMID 1724532)
- [Quinpirole binds to and results in increased activity of DRD2 protein] which results in increased uptake of Dopamine (PMID 10936494)
- tautomycin inhibits the reaction [[Quinpirole binds to and results in increased activity of DRD2 protein] which results in increased uptake of Dopamine] (PMID 10936494)
- Mirtazapine inhibits the reaction [Quinpirole binds to DRD3 protein] (PMID 12523492)
- Quinpirole inhibits the reaction [Reserpine results in increased expression of EGR1 mRNA] (PMID 9729266)
- [2,3,4,5-Tetrahydro-7,8-dihydroxy-1-phenyl-1H-3-benzazepine co-treated with Quinpirole] results in increased expression of FOS protein (PMID 8102797, 8864302)
- 8-(3-chlorostyryl)caffeine promotes the reaction [Quinpirole inhibits the reaction [Reserpine results in increased expression of FOS protein]] (PMID 8577368)
- Cocaine promotes the reaction [[SK&F 81297 co-treated with Quinpirole] results in increased expression of FOS protein] (PMID 12122080)
- Quinpirole inhibits the reaction [2,3,4,5-Tetrahydro-7,8-dihydroxy-1-phenyl-1H-3-benzazepine results in increased expression of FOS mRNA] (PMID 9751140)
- Quinpirole inhibits the reaction [Reserpine results in increased expression of FOS protein] (PMID 7914358, 8577368)
- Quinpirole promotes the reaction [Reserpine results in increased expression of FOS protein] (PMID 7845612)
- Reserpine inhibits the reaction [[2,3,4,5-Tetrahydro-7,8-dihydroxy-1-phenyl-1H-3-benzazepine co-treated with Quinpirole] results in increased expression of FOS protein] (PMID 8102797)
- Reserpine promotes the reaction [Quinpirole results in increased expression of FOS protein] (PMID 8864302)
- [SK&F 81297 co-treated with Quinpirole] results in increased expression of FOS protein (PMID 12122080)
- Cocaine promotes the reaction [[SK&F 81297 co-treated with Quinpirole] results in increased expression of JUNB protein] (PMID 12122080)
- [SK&F 81297 co-treated with Quinpirole] results in increased expression of JUNB protein (PMID 12122080)
- [2,3,4,5-Tetrahydro-7,8-dihydroxy-1-phenyl-1H-3-benzazepine co-treated with Reserpine co-treated with Quinpirole] results in increased expression of TAC1 mRNA (PMID 9751140)

Effects on cell and tissue processes:
- Quinpirole results in decreased chemical synaptic transmission, in Dentate Gyrus, Neurons (PMID 12507943)
- Quinpirole inhibits the reaction [4-Butyrolactone results in increased dopamine biosynthetic process], in Neostriatum (PMID 23458069)
- Quinpirole results in decreased dopamine biosynthetic process, in Neostriatum (PMID 23458069)
- 2-(4-(2-carboxyethyl)phenethylamino)-5'-N-ethylcarboxamidoadenosine promotes the reaction [2-chloro-5-hydroxyphenylglycine inhibits the reaction [Quinpirole results in decreased gamma-aminobutyric acid biosynthetic process]], in Basal Ganglia (PMID 27127992)
- 2-chloro-5-hydroxyphenylglycine inhibits the reaction [Quinpirole results in decreased gamma-aminobutyric acid biosynthetic process], in Basal Ganglia (PMID 27127992)
- 6-methyl-2-(phenylethynyl)pyridine inhibits the reaction [2-(4-(2-carboxyethyl)phenethylamino)-5'-N-ethylcarboxamidoadenosine promotes the reaction [2-chloro-5-hydroxyphenylglycine inhibits the reaction [Quinpirole results in decreased gamma-aminobutyric acid biosynthetic process]]], in Basal Ganglia (PMID 27127992)
- Quinpirole results in decreased gamma-aminobutyric acid biosynthetic process, in Basal Ganglia (PMID 27127992)
- ZM 241385 inhibits the reaction [2-(4-(2-carboxyethyl)phenethylamino)-5'-N-ethylcarboxamidoadenosine promotes the reaction [2-chloro-5-hydroxyphenylglycine inhibits the reaction [Quinpirole results in decreased gamma-aminobutyric acid biosynthetic process]]], in Basal Ganglia (PMID 27127992)
- 2-(4-(2-carboxyethyl)phenethylamino)-5'-N-ethylcarboxamidoadenosine promotes the reaction [2-chloro-5-hydroxyphenylglycine inhibits the reaction [Quinpirole results in decreased glutamate biosynthetic process]], in Basal Ganglia (PMID 27127992)
- 2-chloro-5-hydroxyphenylglycine inhibits the reaction [Quinpirole results in decreased glutamate biosynthetic process], in Basal Ganglia (PMID 27127992)
- 6-methyl-2-(phenylethynyl)pyridine inhibits the reaction [2-(4-(2-carboxyethyl)phenethylamino)-5'-N-ethylcarboxamidoadenosine promotes the reaction [2-chloro-5-hydroxyphenylglycine inhibits the reaction [Quinpirole results in decreased glutamate biosynthetic process]]], in Basal Ganglia (PMID 27127992)
- Quinpirole results in decreased glutamate biosynthetic process, in Basal Ganglia (PMID 27127992)
- ZM 241385 inhibits the reaction [2-(4-(2-carboxyethyl)phenethylamino)-5'-N-ethylcarboxamidoadenosine promotes the reaction [2-chloro-5-hydroxyphenylglycine inhibits the reaction [Quinpirole results in decreased glutamate biosynthetic process]]], in Basal Ganglia (PMID 27127992)
- Quinpirole results in decreased histamine secretion mediated by immunoglobulin, in Hypothalamus, Posterior (PMID 7683115)
- Quinpirole results in decreased inhibitory postsynaptic potential, in Brain, Neurons (PMID 11790512)
- Quinpirole results in increased vasodilation, in Lung, Blood Vessels (PMID 9751225)
